MNXR206733: reaction in the MetaNetX namespace

Reaction: 2 H(+) (MNXM1) + 2 (5S,15S)-dihydroxy-(6E,8Z,11Z,13E)-eicosatetraenoate (MNXM735120) = 2 5R-HETE (MNXM488526) + O2 (MNXM735438)
Mass and charge balanced.
Compounds:
- H(+) (MNXM1; mnx:PROTON), H, charge 1, SMILES [H+]
- (5S,15S)-dihydroxy-(6E,8Z,11Z,13E)-eicosatetraenoate (MNXM735120; chebi:90813), C20H31O4, charge -1, SMILES CCCCC[C@H](O)/C=C/C=C\C/C=C\C=C\[C@@H](O)CCCC(=O)[O-]
- 5R-HETE (MNXM488526; chebi:165284), C20H32O3, charge 0, SMILES CCCCC/C=C\C/C=C\C/C=C\C=C\[C@H](O)CCCC(=O)O
- O2 (MNXM735438; chebi:15379), O2, charge 0, SMILES O=O

The same reaction in each source database:
- VMH RE3475C: O2 + 2 5(S)-HETE => 2 5,15-DiHETE
- VMH RE3475N: O2 + 2 5(S)-HETE => 2 5,15-DiHETE
